SLC6A14 (Homo sapiens): relations recorded in Comparative Toxicogenomics Database
Pathway Commons computed the links between genes from records about chemicals. Many just mean that two genes share a chemical or a treatment in the cited papers.

SLC6A14 has its expression controlled by PPARA [PMID 19710929].
SLC6A14 is affected by 17beta-estradiol [PMID 11331657, 16474171, 19167446, 20106945, 21185374, 21632981 and 2 more]; 2,3,7,8-tetrachlorodibenzodioxine [PMID 20106945, 21632981]; 3-isobutyl-1-methyl-7H-xanthine [PMID 16997883]; 8-Br-cAMP [PMID 16997883]; Enterolactone [PMID 19167446]; Lactic Acid [PMID 30851411]; N(alpha)-methyl-L-tryptophan [PMID 31054353]; Resveratrol [PMID 19167446]; aflatoxin B1 [PMID 21632981, 27153756]; alpha-Zearalanol [PMID 11331657]; ampicillin [PMID 21632981]; asbestos [PMID 17297452]; azathioprine [PMID 22623647]; benzo[a]pyrene [PMID 26238291, 27901495]; benzo[a]pyrene diol epoxide I [PMID 26238291]; bisphenol A [PMID 11331657, 16474171, 26364221]; cadmium atom [PMID 29741670]; caffeine [PMID 35688186]; coumestrol [PMID 19167446]; cyclosporin A [PMID 25562108]; cyfluthrin [PMID 16790487]; dexamethasone [PMID 16997883]; dicrotophos [PMID 28302478]; diethylstilbestrol [PMID 11331657]; doxorubicin [PMID 29803840].
SLC6A14 is affected by genistein [PMID 11331657, 16474171]; hydrogen peroxide [PMID 23410634]; menadione [PMID 23410634]; pirinixic acid [PMID 19710929]; polychlorobiphenyl [PMID 16474171]; sodium arsenite [PMID 34032870]; tert-butyl hydroperoxide [PMID 23410634]; urethane [PMID 28818685].